Pathway figure: Primary mechanisms by which AIBP protects against macrophage inflammatory response
Paper: AIBP, inflammation, and atherosclerosis. Hainan Chen, et al. J Lipid Res. 2018 Jul;59(7):1081-1083. PMC6027909, Fig. 1
Automatic matches of the figure's words to Homo sapiens gene names (unchecked): ABCA1, STAT3, MYD88, IL1B

Caption: The primary mechanisms by which AIBP protects against macrophage inflammatory response. In one way, AIBP/apoA-I disrupts lipid raft membrane micro-domains and decreases LPS-induced TLR4 activation via ABCA1-mediated cholesterol efflux, which activates MyD88-mediated NF-κB and MAPK signaling and then upregulates the expression of pro-inflammatory cytokines. In another way, AIBP may promote the direct anti-inflammatory function in an ABCA1-dependent manner via activation of JAK2/STAT3 signal pathway after interaction with apoA-I. In addition, AIBP can also function as an NADH epimerase involved in the reconversion of NADHX to NADH, which is critical for mitochondrial OXPHOS and plays a potential role in regulation of macrophage inflammation.
